glutamyl-tRNA synthetase  (Glutaminyl-tRNA synthetase, glnS, UniProt P00962)

Organism: Escherichia coli K-12
EC: 6.1.1.18

Function
Involved in nucleotide binding. ATP + L-glutamine + tRNA(Gln) = AMP + diphosphate + L-glutaminyl-tRNA(Gln).

Reactions catalysed
L-Glutamine + Adenosine triphosphate + Hydrogen Ion + tRNA(Gln) => Adenosine diphosphate + Pyrophosphate + L-Glutaminyl-tRNA(Gln)